MNXR119963: very-long-chain acyl-lipid omega-9 desaturase

Reaction: 1-[(17Z)-hexacos-17-enoyl]-2-acyl-[phosphoglyceride] (MNXM148586) + 2 an oxidized b-type cytochrome (MNXM726594) + 2 H2O (WATER) = 1-hexacosanoyl-2-acyl-[phosphoglyceride] (MNXM148591) + 2 a reduced b-type cytochrome (MNXM726611) + O2 (MNXM735438)
Not balanced or not checked.
Compounds:
- 1-[(17Z)-hexacos-17-enoyl]-2-acyl-[phosphoglyceride] (MNXM148586; metacycM:CPD-17486), C30H54O8P*2, charge -1, SMILES [*]OP(=O)([O-])OC[C@@H](COC(=O)CCCCCCCCCCCCCCC/C=C\CCCCCCCC)OC([*])=O
- an oxidized b-type cytochrome (MNXM726594; metacycM:Cytochromes-B-Oxidized), C34H30FeN4O4*, charge -1, SMILES [*][Fe-]123N4C5=CC6=[N+]1C(=CC1=C(C=C)C(C)=C(C=C7C(C)=C(CCC(=O)[O-])C(=[N+]72)C=C4C(CCC(=O)[O-])=C5C)N13)C(C)=C6C=C
- H2O (WATER; mnx:WATER), H2O, charge 0, SMILES [H]O[H]
- 1-hexacosanoyl-2-acyl-[phosphoglyceride] (MNXM148591; metacycM:CPD-17485), C30H56O8P*2, charge -1, SMILES [*]OP(=O)([O-])OC[C@@H](COC(=O)CCCCCCCCCCCCCCCCCCCCCCCCC)OC([*])=O
- a reduced b-type cytochrome (MNXM726611; metacycM:Cytochromes-B-Reduced), C34H30FeN4O4*, charge -2, SMILES [*][Fe-2]123N4C5=CC6=[N+]1C(=CC1=C(C=C)C(C)=C(C=C7C(C)=C(CCC(=O)[O-])C(=[N+]72)C=C4C(CCC(=O)[O-])=C5C)N13)C(C)=C6C=C
- O2 (MNXM735438; chebi:15379), O2, charge 0, SMILES O=O
EC numbers: 1.14.19.75 (very-long-chain acyl-lipid omega-9 desaturase)

The same reaction in each source database:
- MetaCyc RXN-16238: 1-hexacosanoyl-2-acyl-[phosphoglyceride] + dioxygen + 2 a ferrocytochrome b5 + 2 H+ => 1-[(17Z)-hexacos-17-enoyl]-2-acyl-[phosphoglyceride] + 2 H2O + 2 a ferricytochrome b5
